MNXR118624: (R)-specific secondary-alkylsulfatase (type III)

Reaction: an (R)-secondary-alkyl sulfate ester (MNXM148885) + H2O (WATER) = an (S)-secondary alcohol (MNXM148886) + H(+) (MNXM1) + sulfate (MNXM58)
Mass and charge balanced.
EC numbers: 3.1.6.19 ((R)-specific secondary-alkylsulfatase (type III))

The same reaction in each source database:
- MetaCyc RXN-14340: an (R)-secondary-alkyl sulfate ester + H2O => an (S)-secondary alcohol + sulfate + H+
